Variant codes:

1 = a set of adhesins in S. aureus
2 = a set of adhesins in S. epidermidis
3 = in other Staphylococcus species

Staphylococcus aureus can adhere to components of the extracellular matrix (ECM) and plasma of the host to initiate colonization. Adherence is mediated by:
(i) protein adhesins of the MSCRAMM family (Microbial Surface Components Recognizing Adhesive Matrix Molecules), which in most cases are covalently anchored to the cell wall peptidoglycan;
(ii) extracellular secreted proteins capable of binding various host plasma and ECM components such as fibrinogen, von Willebrand factor, bone sialoprotein and others;
(iii) extracellular polysaccharide termed ‘poly-N-acetylglucosamine (PNAG)’ in S. aureus and ‘polysaccharide intercellular adhesin (PIA)’ in S. epidermidis.

I. Cell-wall-anchored MSCRAMMs have recognizable structure. A long (~40 amino acids) N-terminal signal sequence is required for Sec-dependent protein secretion. It is followed by a nonrepetitive domain, largely responsible for ligand binding. It is followed in turn by a repetitive domains consisting of either long (38-137 aa) repetitive elements, or/and an extended series of Serine-Aspartate (SD) dipeptide repeats. The C-terminal region (wall-spanning domain –> membrane-spanning domain –> (+) charged cytoplasmic anchor) constitutes a sorting signal, which facilitates incorporation of MSCRAMMs into S. aureus cell wall. The hallmark of the sorting signal is an LPXTG motif. The LPXTG motif is cleaved between the Thr and Gly residues by transpeptidase sortase and the carboxyl group of Thr is covalently joined to the carboxyl group of a branch peptide in the peptidoglycan. In the case of S. aureus, this is a pentaglycine sequence.

Many characterized members of this family are described in detail in the database of Virulence Factors of Pathogenic Bacteria at: http://www.mgc.ac.cn/cgi-bin/VFs/genus.cgi?Genus=Staphylococcus
In addition to well studied MSCRAMMs, several hypothetical S.aureus proteins with a LPXTG (or LPXaG) motif and similar domain architecture (hence, cell-surface-anchored) have been included in this SS (based on Roche et al., 2003). Although their function is not clear yet, two of them (SasG and SasH) have been significantly associated with in invasive disease isolates (as compared to carriage isolates from healthy donors (Roche et al., 2003)). These are grouped under the "*Hyp_surface_proteins" subset of roles. Please click "ignore alternatives" check-box to view in detail


II. Although the role of extracellular binding proteins in Staph infections have been established, it is not necessarily adhesion to host tissues. For instance, Efb is believed to bind soluble fibrinigen in a manner that delays clot formation and hence delays wound healing (Palma et al., 1996); Eab promotes S. aureus aggregation and enhances internalization into eukaryotic cells (Haggar et al., 2003). For a review see (1).

III. In addition to the protein adhesins, the icaABCD operon (for intercellular adhesion (Heilmann et al., 1996)), encoding the biosynthesis of polysaccharide intercellular adhesin (PIA) is important for adhesion (it is NOT included in this Subsystem, see SS: Biofilm formation in Staphylococcus). PIA is a partially N-acetylated linear beta-1–6-linked glucosaminoglycan. It is essential for the second step of biofilm formation - intercellular adhesion or growth-dependent multilayered cell cluster accumulation (the first step being an attachment of bacterial cells to a polymer surface). PIA is also involved in haemagglutination and acts as an intercellular adhesin on glass and (probably) other hydrophilic surfaces (refs. 5-8)

References:

1. M. Smeltzer “Characterization of Staphylococcal adhesions for adherence to host tissues”. In: Handbook of Bacterial Adhesion: Principles, Methods, and Applications (Y.H. An, R.J. Friedman, eds.), 2000, Humana Press, Totowa, NJ
2. Haggar A, Hussain M, Lonnies H, Herrmann M, Norrby-Teglund A, Flock JI. 2003. Extracellular adherence protein from Staphylococcus aureus enhances internalization into eukaryotic cells. Infect Immun. 71(5):2310-7
3. Tung H, Guss B, Hellman U, Persson L, Rubin K, Ryden C. 2000. A bone sialoprotein-binding protein from Staphylococcus aureus: a member of the staphylococcal Sdr family. Biochem J, 345(3):611-9.
4. Roche, F. M., Massey, R., Peacock, S. J., Day, N. P. J., Visai, L., Speziale, P., Lam, A., Pallen, M. & Foster, T. J. (2003). Characterization of novel LPXTG-containing proteins of Staphylococcus aureus identified from genome sequences. Microbiology 149, 643–654
5. Hartleib J, Kohler N, Dickinson RB, Chhatwal GS, Sixma JJ, Hartford OM, Foster TJ, Peters G, Kehrel BE, Herrmann M. 2000. Protein A is the von Willebrand factor binding protein on Staphylococcus aureus. Blood, 96(6):2149-56.
6. Heilmann C, et al., 1996. Molecular basis of intercellular adhesion in the biofilm-forming Staphylococcus epidermidis. Mol. Microbiol. 20(5):1083-1091.
7. McKenney D, et al., 1998. The ica locus of Staphylococcus epidermidis encodes production of the capsular polysaccharide/adhesin. Infect. Immun. 66(10):4711-4720.
8. Cramton SE, et al., 1999. The intercellular adhesion (ica) locus is present in Staphylococcus aureus and is required for biofilm formation. Infect. Immun. 67(10):5427-5433.

These are the curators' notes on the SEED subsystem Adhesins in Staphylococcus.